Candidate Homo sapiens genes, from OCR of the figure and alias matching: AIM2, IL16, NLRP3, GSDMD

Caption: Canonical caspase-1-dependent and noncanonical caspase-4/5/11-mediated pyroptosis pathways [, , , , , , , , ]. The canonical pyroptosis signaling pathway: the NLRP3 inflammatory body is activated by pathogen- associated molecular pattern (PAMP) or damage-associated molecular pattern (DAMP), and the AIM2 inflammatory body is activated by dsDNA. They induce the activation of downstream caspase-1. On one hand, this promotes the release of inflammatory factors IL-1β and IL-18; on the other hand, this specifically cleaves GSDMD. The GSDMD-N terminal fragment aggregates at the cell membrane to cause membrane perforation and induce pyroptosis. Noncanonical pyroptosis signaling pathway: lipopolysaccharide (LPS) directly activates caspase-11 (human homology caspase-4/5) then cleaves GSDMD to form the GSDMD-N terminal, inducing pyroptosis. Pannexin-1 is cleaved and lysed by the activated caspase-11 (homologous to human caspase-4/5), which damages the channel for membrane small molecule release, leads to leakage of intracellular ATP, activates the ligand-gated channels (P2X7) of purinergic receptor P2X, accelerates K+ efflux, mediates the NLRP3/caspase-1 signaling pathway, and indirectly promotes the release of inflammatory factors IL-1β and IL-18.
Paper: Pyroptosis: A New Frontier in Kidney Diseases. Ke-jia Zhang, et al. Oxid Med Cell Longev. 2021;2021:6686617. PMC8102120, F1
Pathway figure: Pyroptosis: A New Frontier in Kidney Diseases
